UCHLs (ubiquitin carboxyl-terminal esterases L-type)
Signalling relations curated in SPIKE. Organism: Homo sapiens.
This enzymes are a thiol proteases that hydrolyzes a peptide bond at the C-terminal glycine of ubiquitin

Family with members: UCHL1, UCHL3, UCHL5